TRPM1
Type: protein
Organism: Homo sapiens
Identifier: Q7Z4N2
Protein name: Transient receptor potential cation channel subfamily M member 1

Curated causal relations that act on it:
MITF (Microphthalmia-associated transcription factor) increases the expression of TRPM1 by transcriptional regulation (indirect).
  Evidence (PMID 14744763; Mus musculus): Mice homozygously mutated in MITF showed a dramatic decrease in TRPM1 expression. Finally, the slope of TRPM1 induction by MITF was particularly steep compared with other MITF target genes, suggesting it is a sensitive indicator of MITF expression and correspondingly of melanocytic differentiation.